CPD1 (SGD:S000003479)
GO-CAM causal activity model. Organism: Saccharomyces cerevisiae S288C.

Annotated activities:
- CPD1 has 2',3'-cyclic-nucleotide 3'-phosphodiesterase activity [direct assay: PMID 10734185]
- CPD1 acts in cyclic nucleotide metabolic process [direct assay: PMID 10734185]
Other statements:
- CPD1 (located in clathrin-coated vesicle) [high throughput direct assay: PMID 14562095]